MNXR195895: reaction in the MetaNetX namespace

Reaction: Horhammericine = Methyl (1R,12S,20R)-12-ethyl-14-oxa-8,17-diazahexacyclo[10.7.1.01,9.02,7.013,15.017,20]icosa-2,4,6,9-tetraene-10-carboxylate
Not balanced or not checked.
Compounds:
- Horhammericine (MNXM1371851; keggC:C11677), C21H24N2O4, charge 0, SMILES COC(=O)C1=C2NC3=C(C=CC=C3)[C@@]23CCN2CC4OC4[C@@](C(C)O)(C1)[C@H]23
- Methyl (1R,12S,20R)-12-ethyl-14-oxa-8,17-diazahexacyclo[10.7.1.01,9.02,7.013,15.017,20]icosa-2,4,6,9-tetraene-10-carboxylate (MNXM1372048; chebi:182954), C21H24N2O3, charge 0, SMILES CC[C@@]12CC(C(=O)OC)=C3NC4=C(C=CC=C4)[C@@]34CCN(CC3OC31)[C@H]42

The same reaction in each source database:
- KEGG R05867: Lochnericine <=> Horhammericine
